thioflavin T
Mus musculus, Comparative Toxicogenomics Database, MeSH C009462

Effects on cell and tissue processes:
- ACHE protein inhibits the reaction [thioflavin T results in decreased positive regulation of cell population proliferation], in Neurons, Neuroglia, Hybrid Cells, Cell Line, Tumor (PMID 24680925)
- thioflavin T results in decreased positive regulation of cell population proliferation, in Neurons, Neuroglia, Hybrid Cells, Cell Line, Tumor (PMID 24680925)
- ACHE protein inhibits the reaction [thioflavin T results in decreased positive regulation of cell-substrate adhesion], in Neurons, Neuroglia, Hybrid Cells, Cell Line, Tumor (PMID 24680925)
- thioflavin T results in decreased positive regulation of cell-substrate adhesion, in Neurons, Neuroglia, Hybrid Cells, Cell Line, Tumor (PMID 24680925)
